MNXR109758: sulcatol:NAD+ oxidoreductase

Reaction: NADH (MNXM10) + H(+) (MNXM1) + sulcatone (MNXM2867) = sulcatol (MNXM735649) + NAD(+) (MNXM8)
Mass and charge balanced.
Compounds:
- NADH (MNXM10; chebi:57945), C21H27N7O14P2, charge -2, SMILES NC(=O)C1=CN([C@@H]2O[C@H](COP(=O)([O-])OP(=O)([O-])OC[C@H]3O[C@@H](N4C=NC5=C4N=CN=C5N)[C@H](O)[C@@H]3O)[C@@H](O)[C@H]2O)C=CC1
- H(+) (MNXM1; mnx:PROTON), H, charge 1, SMILES [H+]
- sulcatone (MNXM2867; chebi:16310), C8H14O, charge 0, SMILES CC(=O)CCC=C(C)C
- sulcatol (MNXM735649; chebi:15833), C8H16O, charge 0, SMILES CC(C)=CCCC(C)O
- NAD(+) (MNXM8; chebi:57540), C21H26N7O14P2, charge -1, SMILES NC(=O)C1=CC=C[N+]([C@@H]2O[C@H](COP(=O)([O-])OP(=O)([O-])OC[C@H]3O[C@@H](N4C=NC5=C4N=CN=C5N)[C@H](O)[C@@H]3O)[C@@H](O)[C@H]2O)=C1
EC numbers: 1.1.1.260 (sulcatone reductase)

The same reaction in each source database:
- KEGG R05678 (sulcatol:NAD+ oxidoreductase): Sulcatol + NAD+ <=> Sulcatone + NADH + H+
- MetaCyc 1.1.1.260-RXN: NAD+ + sulcatol = sulcatone + H+ + NADH
- Rhea 24484: sulcatol + NAD(+) = sulcatone + NADH + H(+)
- ModelSEED rxn03948 (Sulcatol:NAD+ oxidoreductase; R05678; sulcatol:NAD+ oxidoreductase; sulcatone reductase): NAD + Sulcatol = NADH + H+ + Sulcatone
